Reaction: H(+) (MNXM1) [side 1] + ADP (MNXM40333) [side 1] + Zn(2+) (MNXM729215) [side 2] + phosphate (MNXM9) [side 1] = ATP (MNXM3) [side 1] + Zn(2+) (MNXM729215) [side 1] + H2O (WATER) [side 1]
Mass and charge balanced. Transport between compartments.
Compounds:
- H(+) (MNXM1; mnx:PROTON), H, charge 1, SMILES [H+]
- ADP (MNXM40333; chebi:456216), C10H12N5O10P2, charge -3, SMILES NC1=NC=NC2=C1N=CN2[C@@H]1O[C@H](COP(=O)([O-])OP(=O)([O-])[O-])[C@@H](O)[C@H]1O
- Zn(2+) (MNXM729215; chebi:29105), Zn, charge 2, SMILES [Zn+2]
- phosphate (MNXM9; chebi:43474), HO4P, charge -2, SMILES [H]OP(=O)([O-])[O-]
- ATP (MNXM3; chebi:30616), C10H12N5O13P3, charge -4, SMILES NC1=NC=NC2=C1N=CN2[C@@H]1O[C@H](COP(=O)([O-])OP(=O)([O-])OP(=O)([O-])[O-])[C@@H](O)[C@H]1O
- H2O (WATER; mnx:WATER), H2O, charge 0, SMILES [H]O[H]

The same reaction in each source database:
- BiGG: ADP C10H12N5O10P2 [cytosol] + H+ [cytosol] + Phosphate [cytosol] + Zinc [periplasm] = ATP C10H12N5O13P3 [cytosol] + H2O H2O [cytosol] + Zinc [cytosol]
- MetaCyc: Zn2+ [inside] + ATP [inside] + H2O [inside] => Zn2+ [outside] + ADP [inside] + phosphate [inside] + H+ [inside]
- ModelSEED: H2O [inside] + ATP [inside] + Zn2+ [inside] = ADP [inside] + Phosphate [inside] + Zn2+ [outside] + H+ [inside]

Names: Zinc (Zn+2) ABC transporter, efflux (periplasm); Zn2+-exporting ATPase; ATP phosphohydrolase (Zn2+-exporting); AtHMA4; P1B-type ATPase; RXN0-5205.ce; RXN0-5205.cp; Zinc (Zn+2) ABC transporter; Zn(II)-translocating P-type ATPase; P-type Zn(2+) transporter
EC numbers: 3.6.3.5 (Transferred entry: 7.2.2.12); 7.2.2.12 (P-type Zn(2+) transporter); 7.2.2.j
Source identifiers: BiGG ZN2abcpp, MetaCyc RXN0-5205, ModelSEED rxn09388, ModelSEED rxn13918
MetaNetX MNXR105277
